Organo-Phosphate chemicals induced inhibition of AChE leading to impaired cognitive function
Homo sapiens pathway, WikiPathways WP5702
Classified as: brain disease pathway

Molecular Adverse Outcome Pathway for AOP 405, "Organo-Phosphate Chemicals induced inhibition of AChE leading to impaired cognitive function". Key Event nodes and the relationships between them are from AOP-Wiki RDF 97191db (2026-08-01); the green pathway nodes are the molecular pathways mapped to each Key Event and approved in the molAOP Builder (snapshot 2026-08-13).

Interactions:
- KE12: Acetylcholinesterase (AchE) Inhibition -- [Biogenic amine synthesis]
- KE12: Acetylcholinesterase (AchE) Inhibition leads to KE10: Acetylcholine accumulation in synapses
- KE10: Acetylcholine accumulation in synapses -- [Acetylcholine synthesis]
- KE10: Acetylcholine accumulation in synapses leads to KE39: Increased Cholinergic Signaling
- KE39: Increased Cholinergic Signaling leads to KE386: Decrease of neuronal network function
- KE39: Increased Cholinergic Signaling leads to KE402: Cognitive function, decreased
- KE386: Decrease of neuronal network function -- [Disruption of postsynaptic signaling by CNV]
- KE386: Decrease of neuronal network function leads to KE402: Cognitive function, decreased

Linked pathways: Biogenic amine synthesis; Disruption of postsynaptic signaling by CNV; Acetylcholine synthesis
Notes on components:
- [Biogenic amine synthesis]: molAOP Builder mapping: high confidence, causative connection; assessment relationship=causative, basis=known, specificity=includes, coverage=keysteps; approved 2026-07-29T17:32:12.662914
- [Disruption of postsynaptic signaling by CNV]: molAOP Builder mapping: medium confidence, other connection; assessment relationship=bidirectional, basis=likely, specificity=includes, coverage=minor; approved 2026-08-10T11:57:54.039192
- [Acetylcholine synthesis]: molAOP Builder mapping: medium confidence, other connection; assessment relationship=None, basis=None, specificity=None, coverage=None; approved 2025-10-02T11:08:38
References:
- Martens M et al. (2022) Providing Adverse Outcome Pathways from the AOP-Wiki in a Semantic Web Format to Increase Usability and Accessibility of the Content Appl In Vitro Toxicol. PMID 35388368
- Martens M et al. (2018) Introducing WikiPathways as a Data-Source to Support Adverse Outcome Pathways for Regulatory Risk Assessment of Chemicals and Nanomaterials Front Genet. PMID 30622555